geniposide
Mus musculus, Comparative Toxicogenomics Database, MeSH C007835

Geniposide results in decreased expression of mRNA:
- Cidea, Dio2, Elovl3, Ppargc1a, Prdm16, Tbx1, Tmem26, Tnfrsf9, Ucp1 (PMID 34718029)

Geniposide results in increased expression of mRNA:
- Creb1, Htr2a, Htr3a, Insr, Kcnj6, Six3os1, Tanc2 (PMID 37311497)

Geniposide results in decreased expression of protein:
- Prdm16, Ucp1 (PMID 34718029)
- Alb (PMID 39914502)

Geniposide results in increased expression of protein:
- Gpt (PMID 39914502)

Geniposide results in decreased stability of protein:
- Ucp1 (PMID 34718029)

Interactions in context:
- geniposide inhibits the reaction [Glycosides results in decreased activity of CAT protein] (PMID 26763404)
- geniposide inhibits the reaction [lei gong teng analog results in decreased activity of CAT protein] (PMID 26763404)
- geniposide inhibits the reaction [Glycosides results in increased activity of GPT protein] (PMID 26763404)
- geniposide inhibits the reaction [lei gong teng analog results in increased activity of GPT protein] (PMID 26763404)
- geniposide inhibits the reaction [Glycosides results in decreased expression of IL10 protein] (PMID 26763404)
- geniposide inhibits the reaction [lei gong teng analog results in decreased expression of IL10 protein] (PMID 26763404)
- geniposide inhibits the reaction [Glycosides results in decreased expression of TGFB1 mRNA] (PMID 26763404)
- geniposide inhibits the reaction [lei gong teng analog results in decreased expression of TGFB1 mRNA] (PMID 26763404)
- geniposide inhibits the reaction [Glycosides results in increased expression of TNF protein] (PMID 26763404)
- geniposide inhibits the reaction [lei gong teng analog results in increased expression of TNF protein] (PMID 26763404)
- Colforsin inhibits the reaction [geniposide results in decreased expression of UCP1 mRNA] (PMID 34718029)
- Colforsin inhibits the reaction [geniposide results in decreased expression of UCP1 protein] (PMID 34718029)

Effects on cell and tissue processes:
- geniposide results in decreased cellular respiration, in 3T3-L1 Cells, Mitochondria (PMID 34718029)
- geniposide results in decreased cold-induced thermogenesis, in Adipocytes, White (PMID 34718029)
- geniposide results in decreased cold-induced thermogenesis, in Adipocytes, Brown (PMID 34718029)
- geniposide inhibits the reaction [Glycosides results in decreased glutathione biosynthetic process], in Liver (PMID 26763404)
- geniposide inhibits the reaction [lei gong teng analog results in decreased glutathione biosynthetic process], in Liver (PMID 26763404)
- geniposide inhibits the reaction [Glycosides results in decreased glutathione peroxidase activity], in Liver (PMID 26763404)
- geniposide inhibits the reaction [lei gong teng analog results in decreased glutathione peroxidase activity], in Liver (PMID 26763404)
- geniposide inhibits the reaction [Glycosides results in decreased glutathione transferase activity], in Liver (PMID 26763404)
- geniposide inhibits the reaction [lei gong teng analog results in decreased glutathione transferase activity], in Liver (PMID 26763404)
- geniposide inhibits the reaction [Glycosides results in increased lipid catabolic process], in Liver (PMID 26763404)
- geniposide inhibits the reaction [lei gong teng results in increased lipid catabolic process], in Liver (PMID 26763404)
- geniposide results in increased negative regulation of apoptotic process, in Testis (PMID 36063855)
- [geniposide results in increased abundance of genipin] which results in increased peptidyl-lysine modification, in Liver (PMID 39914502)
- [[geniposide results in increased abundance of genipin] which results in increased peptidyl-lysine modification] results in increased abundance of [genipin binds to Lysine], in Liver (PMID 39914502)
- [geniposide results in increased abundance of geniposide metabolite] which results in increased peptidyl-lysine modification, in Liver (PMID 39914502)
- [[geniposide results in increased abundance of geniposide metabolite] which results in increased peptidyl-lysine modification] results in increased abundance of [genipin binds to Lysine], in Liver (PMID 39914502)
- geniposide affects response to cold, in Adipocytes, White (PMID 34718029)
- geniposide affects response to cold, in Adipocytes, Brown (PMID 34718029)
- geniposide inhibits the reaction [Cyclophosphamide results in increased response to endoplasmic reticulum stress], in Testis (PMID 36063855)
- geniposide inhibits the reaction [Cyclophosphamide results in decreased spermatogenesis], in Testis (PMID 36063855)
- geniposide inhibits the reaction [Glycosides results in decreased superoxide dismutase activity], in Liver (PMID 26763404)
- geniposide inhibits the reaction [lei gong teng analog results in decreased superoxide dismutase activity], in Liver (PMID 26763404)
